A biochemical reaction

Equation:
(R)-2,3-Dihydroxy-3-methylpentanoate <=> (S)-3-Methyl-2-oxopentanoic acid + H2O

Compounds:
  H2O (C00001, H2O)
  (S)-3-Methyl-2-oxopentanoic acid (C00671, C6H10O3)
  (R)-2,3-Dihydroxy-3-methylpentanoate (C06007, C6H12O4)

Substrate-product pairs:
  (S)-3-Methyl-2-oxopentanoic acid / (R)-2,3-Dihydroxy-3-methylpentanoate (RC01714)

Pathways:
  Valine, leucine and isoleucine biosynthesis (map00290)
  Metabolic pathways (map01100)
  Biosynthesis of secondary metabolites (map01110)
  2-Oxocarboxylic acid metabolism (map01210)
  Biosynthesis of amino acids (map01230)

Modules:
  Valine/isoleucine biosynthesis, pyruvate => valine / 2-oxobutanoate => isoleucine (M00019)
  Isoleucine biosynthesis, threonine => 2-oxobutanoate => isoleucine (M00570)

Name of this reaction: (R)-2,3-dihydroxy-3-methylpentanoate hydro-lyase
KEGG reaction R05070

Enzymes:
  dihydroxy-acid dehydratase (EC 4.2.1.9)

Orthologs:
  dihydroxy-acid dehydratase (ilvD, K01687): budding yeast ILV3; Arabidopsis AT3G23940; E. coli ilvD

Cross-references:
  RHEA: 27697
